EC 2.7.1.80: diphosphate--serine phosphotransferase

Reaction catalysed:
- L-serine + diphosphate = O-phospho-L-serine + phosphate + H(+)
Other names: pyrophosphate--serine phosphotransferase
Class: Transferases (EC 2.-.-.-) > Transferring phosphorus-containing groups (EC 2.7.-.-) > Phosphotransferases with an alcohol group as acceptor (EC 2.7.1.-)
Rhea reactions: L-serine + diphosphate = O-phospho-L-serine + phosphate + H(+) (RHEA:23764)
